A KEGG organism pathway
Organism: Homo sapiens (human) (Eukaryotes > Animals > Mammals > Primates)

## Interactions and regulation
  Key: -> activation, -| inhibition, => induced expression, =| repressed expression, --- binding, -+- dissociation, ..> indirect effect, -/- lost interaction, ... state change.
  HSPB1 -| NFKB1/RELA (indirect effect)
  GNA11 group (GNA11, GNA15, GNAQ, GNA14) -> PLCB1 group (PLCB1, PLCB2, PLCB3, PLCB4) (indirect effect)
  PLCB1 group -> PRKCA/PRKCB/PRKCG via Diacylglycerol
  GNAL/GNAS -> ADCY1 (indirect effect)
  IL1B -> IL1R1/IL1R2
  IL1R1/IL1R2 -> NFKB1/RELA (indirect effect)
  N-Acetylgalactosamine -> Calcium cation (indirect effect)
  the complex of CD14 + TLR2/TLR4 -> NFKB1/RELA (indirect effect)
  ITGAM/ITGB2 -> PIK3CA group (PIK3CA, PIK3CB, PIK3CD, PIK3R1, PIK3R2, PIK3R3)
  PIK3CA group -> Hydrogen peroxide (indirect effect)
  PRDX1 -| Hydrogen peroxide
  SERPINB6 group (SERPINB6, SERPINB9, SERPINB10, SERPINB13, SERPINB3, SERPINB4) -| CTSG

## Genes
  IGH (102723407): immunoglobulin heavy variable 4-38-2-like [K06856]
  LAMC3 (10319): laminin subunit gamma 3 [K06247]
  ADCY1 (107): adenylate cyclase 1 [K08041; EC 4.6.1.1]
  P3R3URF-PIK3R3 (110117499): P3R3URF-PIK3R3 readthrough [K02649]
  COL1A1 (1277): collagen type I alpha 1 chain [K06236]
  COL1A2 (1278): collagen type I alpha 2 chain [K06236]
  COL3A1 (1281): collagen type III alpha 1 chain [K06236, K19720]
  COL4A1 (1282): collagen type IV alpha 1 chain [K06237]
  COL4A2 (1284): collagen type IV alpha 2 chain [K06237]
  COL4A3 (1285): collagen type IV alpha 3 chain [K06237]
  COL4A4 (1286): collagen type IV alpha 4 chain [K06237]
  COL4A5 (1287): collagen type IV alpha 5 chain [K06237]
  COL4A6 (1288): collagen type IV alpha 6 chain [K06237]
  CSF2 (1437): colony stimulating factor 2 [K05427]
  CTSG (1511): cathepsin G [K01319; EC 3.4.21.20]
  LAMB4 (22798): laminin subunit beta 4 [K06245]
  PLCB1 (23236): phospholipase C beta 1 [K05858; EC 3.1.4.11]
  FN1 (2335): fibronectin 1 [K05717]
  GNA11 (2767): G protein subunit alpha 11 [K04635]
  GNA15 (2769): G protein subunit alpha 15 [K04637]
  GNAL (2774): G protein subunit alpha L [K04633]
  GNAQ (2776): G protein subunit alpha q [K04634]
  GNAS (2778): GNAS complex locus [K04632]
  LAMA1 (284217): laminin subunit alpha 1 [K05637]
  CXCL1 (2919): C-X-C motif chemokine ligand 1 [K05505]
  CXCL2 (2920): C-X-C motif chemokine ligand 2 [K05505]
  CXCL3 (2921): C-X-C motif chemokine ligand 3 [K05505]
  HSPB1 (3315): heat shock protein family B (small) member 1 [K04455]
  RAB7B (338382): RAB7B, member RAS oncogene family [K07898]
  IFNG (3458): interferon gamma [K04687]
  IL1B (3553): interleukin 1 beta [K04519]
  IL1R1 (3554): interleukin 1 receptor type 1 [K04386]
  IL6 (3569): interleukin 6 [K05405]
  CXCL8 (3576): C-X-C motif chemokine ligand 8 [K10030]
  IL10 (3586): interleukin 10 [K05443]
  IL12A (3592): interleukin 12A [K05406]
  IL12B (3593): interleukin 12B [K05425]
  ITGAM (3684): integrin subunit alpha M [K06461]
  ITGB2 (3689): integrin subunit beta 2 [K06464]
  ARG1 (383): arginase 1 [K01476; EC 3.5.3.1]
  ARG2 (384): arginase 2 [K01476; EC 3.5.3.1]
  LAMA2 (3908): laminin subunit alpha 2 [K05637]
  LAMA3 (3909): laminin subunit alpha 3 [K06240]
  LAMA4 (3910): laminin subunit alpha 4 [K06241]
  LAMA5 (3911): laminin subunit alpha 5 [K06240]
  LAMB1 (3912): laminin subunit beta 1 [K05636]
  LAMB2 (3913): laminin subunit beta 2 [K06243]
  LAMB3 (3914): laminin subunit beta 3 [K06244]
  LAMC1 (3915): laminin subunit gamma 1 [K05635]
  LAMC2 (3918): laminin subunit gamma 2 [K06246]
  MUC2 (4583): mucin 2, oligomeric mucus/gel-forming [K10955]
  NFKB1 (4790): nuclear factor kappa B subunit 1 [K02580]
  NOS2 (4843): nitric oxide synthase 2 [K13241; EC 1.14.13.39]
  PRDX1 (5052): peroxiredoxin 1 [K13279; EC 1.11.1.24]
  SERPINB6 (5269): serpin family B member 6 [K13963]
  SERPINB9 (5272): serpin family B member 9 [K13963]
  SERPINB10 (5273): serpin family B member 10 [K13963]
  SERPINB13 (5275): serpin family B member 13 [K13963]
  PIK3CA (5290): phosphatidylinositol-4,5-bisphosphate 3-kinase catalytic subunit alpha [K00922; EC 2.7.1.153]
  PIK3CB (5291): phosphatidylinositol-4,5-bisphosphate 3-kinase catalytic subunit beta [K00922; EC 2.7.1.153]
  PIK3CD (5293): phosphatidylinositol-4,5-bisphosphate 3-kinase catalytic subunit delta [K00922; EC 2.7.1.153]
  PIK3R1 (5295): phosphoinositide-3-kinase regulatory subunit 1 [K02649]
  PIK3R2 (5296): phosphoinositide-3-kinase regulatory subunit 2 [K02649]
  PLCB2 (5330): phospholipase C beta 2 [K05858; EC 3.1.4.11]
  PLCB3 (5331): phospholipase C beta 3 [K05858; EC 3.1.4.11]
  PLCB4 (5332): phospholipase C beta 4 [K05858; EC 3.1.4.11]
  PRKACA (5566): protein kinase cAMP-activated catalytic subunit alpha [K04345; EC 2.7.11.11]
  PRKACB (5567): protein kinase cAMP-activated catalytic subunit beta [K04345; EC 2.7.11.11]
  PRKACG (5568): protein kinase cAMP-activated catalytic subunit gamma [K04345; EC 2.7.11.11]
  PRKCA (5578): protein kinase C alpha [K02677; EC 2.7.11.13]
  PRKCB (5579): protein kinase C beta [K02677, K19662; EC 2.7.11.13, 2.7.11.13]
  PRKCG (5582): protein kinase C gamma [K02677, K19663; EC 2.7.11.13, 2.7.11.13]
  PTK2 (5747): protein tyrosine kinase 2 [K05725; EC 2.7.10.2]
  RAB5A (5868): RAB5A, member RAS oncogene family [K07887]
  RAB5B (5869): RAB5B, member RAS oncogene family [K07888]
  RAB5C (5878): RAB5C, member RAS oncogene family [K07889]
  RELA (5970): RELA proto-oncogene, NF-kB subunit [K04735]
  SERPINB3 (6317): serpin family B member 3 [K13963]
  SERPINB4 (6318): serpin family B member 4 [K13963]
  TGFB1 (7040): transforming growth factor beta 1 [K13375]
  TGFB2 (7042): transforming growth factor beta 2 [K13376]
  TGFB3 (7043): transforming growth factor beta 3 [K13377]
  TLR2 (7097): toll like receptor 2 [K10159]
  TLR4 (7099): toll like receptor 4 [K10160]
  TNF (7124): tumor necrosis factor [K03156]
  C8A (731): complement C8 alpha chain [K03997]
  C8B (732): complement C8 beta chain [K03998]
  C8G (733): complement C8 gamma chain [K03999]
  C9 (735): complement C9 [K04000]
  VCL (7414): vinculin [K05700]
  IL1R2 (7850): interleukin 1 receptor type 2 [K04387]
  RAB7A (7879): RAB7A, member RAS oncogene family [K07897; EC 3.6.5.2]
  ACTN4 (81): actinin alpha 4 [K05699]
  CASP3 (836): caspase 3 [K02187; EC 3.4.22.56]
  PIK3R3 (8503): phosphoinositide-3-kinase regulatory subunit 3 [K02649]
  ACTN1 (87): actinin alpha 1 [K05699]
  CD1A (909): CD1a molecule [K06448]
  CD1B (910): CD1b molecule [K06448]
  CD1C (911): CD1c molecule [K06448]
  CD1D (912): CD1d molecule [K06448]
  CD1E (913): CD1e molecule [K06448]
  CD14 (929): CD14 molecule [K04391]
  GNA14 (9630): G protein subunit alpha 14 [K04636]

## Compounds on the reference map, across all species
Hydrogen peroxide; L-Arginine; Calcium cation; Diacylglycerol; Arachidonate; Nitric oxide; 3',5'-Cyclic AMP; Prostaglandin E2; N-Acetylgalactosamine; D-myo-Inositol 1,4,5-trisphosphate; Gelatine; Phosphatidylserine; Monocyte locomotion inhibitory factor

Name of this pathway: Amoebiasis - Homo sapiens (human)
KEGG pathway hsa05146
Class: Human Diseases > Infectious disease: parasitic

Entamoeba histolytica, an extracellular protozoan parasite is a human pathogen that invades the intestinal epithelium. Infection occurs on ingestion of contaminated water and food. The pathogenesis of amoebiasis begins with parasite attachment and disruption of the intestinal mucus layer, followed by apoptosis of host epithelial cells. Intestinal tissue destruction causes severe dysentery and ulcerations in amoebic colitis. Several amoebic proteins such as lectins, cysteine proteineases, and amoebapores are associated with the invasion process. The parasite can cause extraintestinal infection like amoebic liver abscess by evading immune response.

## Diseases
  Amoebiasis (H00360)

## Related pathways
  Arginine and proline metabolism; Arachidonic acid metabolism; Endocytosis; Apoptosis; Focal adhesion; Complement and coagulation cascades; Antigen processing and presentation; Toll-like receptor signaling pathway; Intestinal immune network for IgA production; Regulation of actin cytoskeleton

## References
  Stanley SL. Pathophysiology of amoebiasis. Trends Parasitol 17:280-5 (2001) doi:10.1016/S1471-4922(01)01903-1
  Espinosa-Cantellano M and Martinez-Palomo A. Pathogenesis of intestinal amebiasis: from molecules to disease. Clin Microbiol Rev 13:318-31 (2000) doi:10.1128/CMR.13.2.318-331.2000
  Huston CD and Petri WA Jr. Host-pathogen interaction in amebiasis and progress in vaccine development. Eur J Clin Microbiol Infect Dis 17:601-14 (1998) PMID:9832261
  Huston CD. Parasite and host contributions to the pathogenesis of amebic colitis. Trends Parasitol 20:23-6 (2004) doi:10.1016/j.pt.2003.10.013
  Campos-Rodriguezp R and Jarillo-Luna A. The pathogenicity of Entamoeba histolytica is related to the capacity of evading innate immunity. Parasite Immunol 27:1-8 (2005) doi:10.1111/j.1365-3024.2005.00743.x
  Lejeune M et al. Recent discoveries in the pathogenesis and immune response toward Entamoeba histolytica. Future Microbiol 4:105-18 (2009) doi:10.2217/17460913.4.1.105
  Carrero JC et al. The role of the secretory immune response in the infection by Entamoeba histolytica. Parasite Immunol 29:331-8 (2007) doi:10.1111/j.1365-3024.2007.00955.x
  Stanley SL Jr. Amoebiasis. Lancet 361:1025-34 (2003) doi:10.1016/S0140-6736(03)12830-9
  Stauffer W and Ravdin JI. Entamoeba histolytica: an update. Curr Opin Infect Dis 16:479-85 (2003) doi:10.1097/01.qco.0000092821.42392.ca
  Petri WA Jr et al. The bittersweet interface of parasite and host: lectin-carbohydrate interactions during human invasion by the parasite Entamoeba histolytica. Annu Rev Microbiol 56:39-64 (2002) doi:10.1146/annurev.micro.56.012302.160959
  Baxt LA and Singh U. New insights into Entamoeba histolytica pathogenesis. Curr Opin Infect Dis 21:489-94 (2008) doi:10.1097/QCO.0b013e32830ce75f
  Petri WA Jr. Pathogenesis of amebiasis. Curr Opin Microbiol 5:443-7 (2002) doi:10.1016/S1369-5274(02)00335-1
  Guo X et al. Crosstalk at the initial encounter: interplay between host defense and ameba survival strategies. Curr Opin Immunol 19:376-84 (2007) doi:10.1016/j.coi.2007.07.005
  Mortimer L and Chadee K. The immunopathogenesis of Entamoeba histolytica. Exp Parasitol 126:366-80 (2010) doi:10.1016/j.exppara.2010.03.005
  Meza I et al. The cytoskeleton of Entamoeba histolytica: structure, function, and regulation by signaling pathways. Arch Med Res 37:234-43 (2006) doi:10.1016/j.arcmed.2005.09.008
  Meza I. Extracellular matrix-induced signaling in Entamoeba histolytica: its role in invasiveness. Parasitol Today 16:23-8 (2000) doi:10.1016/S0169-4758(99)01586-0
  Stanley SL Jr and Reed SL. Microbes and microbial toxins: paradigms for microbial-mucosal interactions. VI. Entamoeba histolytica: parasite-host interactions. Am J Physiol Gastrointest Liver Physiol 280:G1049-54 (2001) doi:10.1152/ajpgi.2001.280.6.G1049
  Wong-Baeza I et al. The role of lipopeptidophosphoglycan in the immune response to Entamoeba histolytica. J Biomed Biotechnol 2010:254521 (2010) doi:10.1155/2010/254521
